Relations of Homo sapiens alpha-linolenate in Recon X, through Pathway Commons
These relations were computed from reaction records, so a cited paper may support only one of the underlying steps.

alpha-linolenate is produced from adenosine 5'-monophosphate [PMID 9784915, 10479480, 15292367]; alpha-linolenoyl-CoA [PMID 9784915, 10479480, 15292367].
alpha-linolenate is used to produce adenosine 5'-monophosphate [PMID 8584017, 9784915, 10479480, 15292367]; alpha-linolenoyl-CoA [PMID 9784915, 10479480, 15292367]; gamma-linolenoyl-CoA(4-) [PMID 8584017].
alpha-linolenate reacts with coenzyme A(4-) [PMID 8584017, 9784915, 10479480, 15292367].